# (+)-(1S,2S)-pseudoephedrine:NAD+ 1-oxoreductase
KEGG reaction R12522

[Equation]
(+)-(1S,2S)-Pseudoephedrine + NAD+ <=> (S)-2-(Methylamino)-1-phenylpropan-1-one + NADH + H+

[Compounds]
  NAD+ (C00003, C21H28N7O14P2)
  NADH (C00004, C21H29N7O14P2)
  H+ (C00080, H)
  (+)-(1S,2S)-Pseudoephedrine (C02765, C10H15NO)
  (S)-2-Methylamino-1-phenylpropan-1-one (C22263, C10H13NO)

[Substrate-product pairs]
  (+)-(1S,2S)-Pseudoephedrine / (S)-2-Methylamino-1-phenylpropan-1-one (RC01681)

[Enzymes]
  pseudoephedrine dehydrogenase (EC 1.1.1.422)

[Cross-references]
  RHEA: 62399
